a reduced cytochrome c6 (cpd48930) in ModelSEED biochemistry

formula C34H32FeN4O4R2S2, charge -2; SMILES *SC(C)C1=C(C)C2=[N+]3C1=Cc1c(C)c(CCC(=O)[O-])c4[n]1[Fe-2]31[n]3c(c(C)c(C(C)S*)c3=C2)=CC2=[N+]1C(=C4)C(CCC(=O)[O-])=C2C

MetaCyc Reduced-Cytochromes-C6

Formed in:
- 2 H+ [outside] + Plastoquinol-9 [inside] + 2 an oxidized cytochrome c6 [inside] <=> 4 H+ [inside] + Plastoquinone A [inside] + 2 a reduced cytochrome c6 [inside] (rxn57466)
- e- [outside] + an oxidized cytochrome c6 [inside] <=> a reduced cytochrome c6 [inside] (rxn59176)
Consumed in:
- O2 [inside] + 8 H+ [inside] + 4 a reduced cytochrome c6 [inside] <=> 2 H2O [inside] + 4 H+ [outside] + 4 an oxidized cytochrome c6 [inside] (rxn57977)